Left side:
- a ganglioside GA1 (d18:1(4E)) [β-D-Gal-(1→3)-β-D-GalNAc-(1→4)-β-D-Gal-(1→4)-β-D-Glc-(1↔1')-Cer]: CHEBI:27938; formula C45H79N2O23R, charge 0; SMILES *C(=O)N[C@@H](CO[C@@H]1O[C@H](CO)[C@@H](O[C@@H]2O[C@H](CO)[C@H](O[C@@H]3O[C@H](CO)[C@H](O)[C@H](O[C@@H]4O[C@H](CO)[C@H](O)[C@H](O)[C@H]4O)[C@H]3NC(C)=O)[C@H](O)[C@H]2O)[C@H](O)[C@H]1O)[C@H](O)/C=C/CCCCCCCCCCCCC
- 3'-phosphoadenylyl sulfate [3'-phosphonato-5'-adenylyl sulfate(4−)]: CHEBI:58339; formula C10H11N5O13P2S, charge -4; SMILES Nc1ncnc2c1ncn2[C@@H]1O[C@H](COP(=O)([O-])OS(=O)(=O)[O-])[C@@H](OP(=O)([O-])[O-])[C@H]1O
Right side:
- a ganglioside SM1a (d18:1(4E)) [β-D-galactosyl-(1→3)-N-acetyl-β-D-galactosaminyl-(1→4)-(SO3)-3-β-D-galactosyl-(1→4)-β-D-glucosyl-(1↔1')-ceramide(d18:1(4E))(1−)]: CHEBI:142154; formula C45H78N2O26SR, charge -1; SMILES *C(=O)N[C@@H](CO[C@@H]1O[C@H](CO)[C@@H](O[C@@H]2O[C@H](CO)[C@H](O[C@@H]3O[C@H](CO)[C@H](O)[C@H](O[C@@H]4O[C@H](CO)[C@H](O)[C@H](O)[C@H]4O)[C@H]3NC(C)=O)[C@H](OS(=O)(=O)[O-])[C@H]2O)[C@H](O)[C@H]1O)[C@H](O)/C=C/CCCCCCCCCCCCC
- adenosine 3',5'-bisphosphate [adenosine 3',5'-bismonophosphate(4−)]: CHEBI:58343; formula C10H11N5O10P2, charge -4; SMILES Nc1ncnc2c1ncn2[C@@H]1O[C@H](COP(=O)([O-])[O-])[C@@H](OP(=O)([O-])[O-])[C@H]1O
- H(+) [hydron]: CHEBI:15378; formula H, charge 1; SMILES [H+]
Reaction SMILES (left to right): *C(=O)N[C@@H](CO[C@@H]1O[C@H](CO)[C@@H](O[C@@H]2O[C@H](CO)[C@H](O[C@@H]3O[C@H](CO)[C@H](O)[C@H](O[C@@H]4O[C@H](CO)[C@H](O)[C@H](O)[C@H]4O)[C@H]3NC(C)=O)[C@H](O)[C@H]2O)[C@H](O)[C@H]1O)[C@H](O)/C=C/CCCCCCCCCCCCC.NC1=NC=NC2=C1N=CN2[C@@H]1O[C@H](COP(=O)([O-])OS(=O)(=O)[O-])[C@@H](OP(=O)([O-])[O-])[C@H]1O>>*C(=O)N[C@@H](CO[C@@H]1O[C@H](CO)[C@@H](O[C@@H]2O[C@H](CO)[C@H](O[C@@H]3O[C@H](CO)[C@H](O)[C@H](O[C@@H]4O[C@H](CO)[C@H](O)[C@H](O)[C@H]4O)[C@H]3NC(C)=O)[C@H](OS(=O)(=O)[O-])[C@H]2O)[C@H](O)[C@H]1O)[C@H](O)/C=C/CCCCCCCCCCCCC.NC1=NC=NC2=C1N=CN2[C@@H]1O[C@H](COP(=O)([O-])[O-])[C@@H](OP(=O)([O-])[O-])[C@H]1O.[H+]
Status: preliminary, chemically balanced.

These participants make up RHEA:80119: a ganglioside GA1 (d18:1(4E)) + 3'-phosphoadenylyl sulfate = a ganglioside SM1a (d18:1(4E)) + adenosine 3',5'-bisphosphate + H(+)
Comment: child reaction of RHEA:79199, where the sphingoid base is represented by sphingosine (d18:1(4E)) which is the most prevalent sphingoid base in human. Based on the galactosyl-sulfotransferase catalytic activity of enzymes such as GAL3ST1 (Q99999) we infer this reaction takes place.
Specific form of: a ganglioside GA1 + 3'-phosphoadenylyl sulfate = a ganglioside SM1a + adenosine 3',5'-bisphosphate + H(+) (RHEA:79199)
